MNXR142986: Gly asn L exchange

Reaction: Gly asn L (MNXM8664) [side 1] = Gly asn L (MNXM8664) [side 2]
Mass and charge balanced. Transport between compartments.

The same reaction in each source database:
- BiGG EX_gly_asn__L_e (Gly asn L exchange): Gly asn L C6H11N3O4 [model boundary] = Gly asn L C6H11N3O4 [extracellular]
